Srsf7 (MGI:MGI:1926232)
Organism: Mus musculus
Type: Gene Ontology causal activity model

Annotated activities:
- Srsf7 acts causally upstream of or within cellular response to leukemia inhibitory factor [expression pattern: PMID 20439489]
- Srsf7 has protein binding; input Pcbp2 [physical interaction: PMID 8871564]